Data on one enzyme class from the literature (BRENDA)
Natural substrates and products in Escherichia coli: ATP + H2O + D-ribose/out -> ADP + phosphate + D-ribose/in (periplasmic ribose binding protein RBP is essential for high-affinity D-ribose transport, but this transport system is not necessary for growth on D-ribose as sole carbon source) [Lopilato 1984]; ATP + H2O + D-ribose-[ribose-binding protein][side 1] <=> ADP + phosphate + D-ribose[side 2] + [ribose-binding protein][side 1] [Clifton 2015]
Substrates and products in Escherichia coli: ATP + H2O + D-ribose/out -> ADP + phosphate + D-ribose/in [Higgins 1992, Park 1999a, Park 1999b]; ATP + H2O + L-arabinose/out -> ADP + phosphate + L-arabinose/in [Higgins 1992]; ATP + H2O + D-ribose/out -> ADP + phosphate + D-ribose/in (D-ribose) [Lopilato 1984]
Cofactors in Escherichia coli: ADP [Clifton 2015]; ATP [Clifton 2015]
Metals and ions in Escherichia coli: Mg2+ (required, maximal activity at 3 mM) [Clifton 2015]
Inhibitors (-) in Escherichia coli: orthovanadate [Clifton 2015]
Localisation in Escherichia coli: membrane (RbsC is a membrane component of the ribose transporter, the protein transverses the membrane six times. The N and C termini are exposed to the cytoplasm) [Park 1999a]; membrane [Clifton 2015]
Subunits in Escherichia coli: the high-affinity ribose transporter is composed of the periplasmic ribose-binding protein RBP or RbsB, the membrane component RbsC and the ATP binding protein RbsA [Higgins 1992]
Cloning in Escherichia coli: expressed in Escherichia coli BL21(DE3) cells [Clifton 2015]
Purification in Escherichia coli: a full RbsABC2 complex in the presence of stable, transition state mimics (ATP, Mg2+, and VO4), a RbsAC complex in the presence of ADP and Mg2+, and a RbsBC complex in the absence of cofactors are purified by Ni-NTA column chromatography [Clifton 2015]
Natural substrates and products in Agrobacterium tumefaciens: ATP + H2O + D-galactose/out -> ADP + phosphate + D-galactose/in (uptake of galactose) [Kemner 1997]; ATP + H2O + D-glucose/out -> ADP + phosphate + D-glucose/in (uptake of glucose) [Kemner 1997]
Substrates and products in Agrobacterium tumefaciens: ATP + H2O + D-galactose/out -> ADP + phosphate + D-galactose/in [Kemner 1997]; ATP + H2O + D-glucose/out -> ADP + phosphate + D-glucose/in [Kemner 1997]
Localisation in Agrobacterium tumefaciens: periplasm (ChvE is the periplasmic binding protein of the ABC-type sugar transport operon) [Kemner 1997]
Subunits in Agrobacterium tumefaciens: ABC-type high-affinity sugar uptake system consists of: 1. the periplasmic binding protein, ChvE, 2. the ATP-binding protein, GguA, MW 56477 Da calculated from nucleotide sequence, 3. the integral membrane-bound permease GguB, MW 42407 Da, calculated from nucleotide sequence, and 4. GguC, MW 37247 Da calculated from nucleotide sequence [Kemner 1997]
Cloning in Agrobacterium tumefaciens: ChvE, periplasmic binding protein [Kemner 1997]

Enzyme: EC 7.5.2.7: ABC-type D-ribose transporter.
Protein in Escherichia coli: studied in [Kemner 1997, Higgins 1992, Park 1999a, Park 1999b, Clifton 2015]; K-12 [Lopilato 1984]
Names used in Escherichia coli: RbsABC2 [Clifton 2015]; ribose ATP-binding cassette transporter [Clifton 2015]; ribose transporter (the ribose transporter is a tripartite complex consisting of a cytoplasmic ATP-binding cassette protein, RbsA, with fused nucleotide binding domains, a transmembrane domain homodimer, RbsC2, and a periplasmic substrate binding protein, RbsB) [Clifton 2015]
Protein in Agrobacterium tumefaciens: studied in [Kemner 1997]
Protein in Haemophilus influenzae / Salmonella enterica subsp. enterica serovar Typhimurium: studied in [Kemner 1997]

References:
[Kemner 1997] Kemner, J.M.; Liang, X.; Nester, E.W. The Agrobacterium tumefaciens virulence gene chvE is part of a putative ABC-type sugar transport operon (1997), J. Bacteriol., 179, 2452-2458.
[Higgins 1992] Higgins, C.F. ABC transporters: from microorganisms to man (1992), Annu. Rev. Cell Biol., 8, 67-113.
[Park 1999a] Park, Y.; Park, C. Topology of RbsC, a membrane component of the ribose transporter, belonging to the AraH superfamily (1999), J. Bacteriol., 181, 1039-1042.
[Park 1999b] Park, Y.; Cho, Y.J.; Ahn, T.; Park, C. Molecular intercations in ribose transport: the binding protein module symmetrically associates with the homodimeric membrane transporter (1999), EMBO J., 18, 4149-4156.
[Lopilato 1984] Lopilato, J.E.; Garwin, J.L.; Emr, S.D.; Silhavy, T.J.; Beckwith, J.R. D-Ribose metabolism in Eschrichia coli K-12: genetic, regulation, and transport (1984), J. Bacteriol., 158, 665-673.
[Clifton 2015] Clifton, M.; Simon, M.; Erramilli, S.; Zhang, H.; Zaitseva, J.; Hermodson, M.; Stauffacher, C. In vitro reassembly of the ribose ATP-binding cassette transporter reveals a distinct set of transport complexes (2015), J. Biol. Chem., 290, 5555-5565 .